Drug: Nartograstim (genetical recombination) (JAN)
KEGG drug D03245
Also called: Nartograstim (INN)

Properties
Formula: C850H1344N226O245S8
Exact mass: 18893.7422
Mol weight: 18905.67
Type: Peptide
Sequence: MAPTYRASSL PQSFLLKSLE QVRKIQGDGA ALQEKLCATY KLCHPEELVL LGHSLGIPWA PLSSCPSQAL QLAGCLSQLH SGLFLYQGLL QALEGISPEL GPTLDTLQLD VADFATTIWQ QMEELGMAPA LQPTQGAMPA FASAFQRRAG GVLVASHLQS FLEVSYRVLR HLAQP (Disulfide bridge: 37-43, 65-75)

Efficacy
Antineutropenic, Hematopoietic stimulant, Granulocyte colony stimulating factor (G-CSF)

Targets
CSF3R (GCSFR, CD114)

Pathways of the targets
Cytokine-cytokine receptor interaction (hsa04060)
JAK-STAT signaling pathway (hsa04630)

Class
Immunological agent
DG01753  Colony stimulating factor
DG01781  Granulocyte colony stimulating factor (G-CSF)

Classification
Drug groups > Immunological agent > DG01753  Colony stimulating factor > DG01781  Granulocyte colony stimulating factor (G-CSF)
Target-based classification of drugs > Signaling molecules and receptors > Cytokine receptors > CSF and other factor receptors > CSF3R (GCSFR, CD114)

Comment
recombinant Granulocyte colony stimulating factor (G-CSF)

Cross-references
CAS: 134088-74-7
PubChem: 17397398
NIKKAJI: J375.122H
